Reaction catalysed:
- enterobactin + H2O = N-(2,3-dihydroxybenzoyl)-L-serine trimer
- triglucosyl-enterobactin + H2O = [N-(C-5-[deoxy-beta-D-glucosyl]-2,3-dihydroxybenzoyl)-L-serine]3 + H(+)
- diglucosyl-enterobactin + H2O = N-(2,3-dihydroxybenzoyl)-L-seryl-[N-(C-5-[deoxy-beta-D-glucosyl]-2,3-dihydroxybenzoyl)-L-serine]2 + H(+)
- monoglucosyl-enterobactin + H2O = [N-(2,3-dihydroxybenzoyl)-L-seryl]2-N-(C-5-[deoxy-beta-D-glucosyl]-2,3-dihydroxybenzoyl)-L-serine + H(+)
Rhea reactions: enterobactin + H2O = N-(2,3-dihydroxybenzoyl)-L-serine trimer (RHEA:60384); monoglucosyl-enterobactin + H2O = [N-(2,3-dihydroxybenzoyl)-L-seryl]2-N-(C-5-[deoxy-beta-D-glucosyl]-2,3-dihydroxybenzoyl)-L-serine + H(+) (RHEA:60412); diglucosyl-enterobactin + H2O = N-(2,3-dihydroxybenzoyl)-L-seryl-[N-(C-5-[deoxy-beta-D-glucosyl]-2,3-dihydroxybenzoyl)-L-serine]2 + H(+) (RHEA:60416); triglucosyl-enterobactin + H2O = [N-(C-5-[deoxy-beta-D-glucosyl]-2,3-dihydroxybenzoyl)-L-serine]3 + H(+) (RHEA:60420)

Swiss-Prot proteins (1 in 1 organisms):
- Escherichia coli O6:H1 (strain CFT073 / ATCC 700928 / UPEC): iroE (A0A0H2V871)

This is EC 3.1.1.107, apo-salmochelin esterase.
Class: Hydrolases (EC 3.-.-.-) > Acting on ester bonds (EC 3.1.-.-) > Carboxylic ester hydrolases (EC 3.1.1.-)
Comments:
- This bacterial enzyme is present in pathogenic Salmonella species, uropathogenic and avian pathogenic Escherichia coli strains, and certain Klebsiella strains.
- Unlike EC 3.1.1.108, which acts only on enterobactin, this enzyme can also act on the C-glucosylated forms known as salmochelins.
- Unlike EC 3.1.1.109, (IroD), IroE prefers apo siderophores as substrates, and is assumed to act before the siderophores are exported out of the cell.
- It hydrolyzes the trilactone only once, producing linearized trimers.
